Relations of Homo sapiens VPS16 in Comparative Toxicogenomics Database, through Pathway Commons
Pathway Commons computed the links between genes from records about chemicals. Many just mean that two genes share a chemical or a treatment in the cited papers.

VPS16 is affected by (+)-catechin [PMID 24763279]; 2,2',4,4'-Tetrabromodiphenyl ether [PMID 31675489]; 2,4-dibromophenyl 2,4,6-tribromophenyl ether [PMID 31675489]; 3,3',5,5'-tetrabromobisphenol A [PMID 31675489]; CGP 52608 [PMID 28238834]; acrylamide [PMID 32763439]; aflatoxin B1 [PMID 28458013]; amiodarone [PMID 19774075]; aristolochic acid A [PMID 33212167]; benzo[a]pyrene [PMID 27901495]; bisphenol A [PMID 31675489]; decabromodiphenyl ether [PMID 31675489]; doxorubicin [PMID 29803840]; ivermectin [PMID 32959892]; quercetin [PMID 21632981]; valproic acid [PMID 25979313, 29154799].
VPS16 is in a complex with RORA.